Simulation of the Apoptosis pathway under FasL stimulation (black starred line), bacterial only (red circled line) and both (blue triangled line)
Signaling Perturbations Induced by Invading H. pylori Proteins in the Host Epithelial Cells. William Dampier, et al. J Theor Biol. ;248(1):130-144. PMC2080843, F5

Simulation of the Apoptosis pathway under FasL stimulation (black starred line), bacterial only (red circled line) and both (blue triangled line). Bacterial load was held at 0.1 for the simulation. Each node represents the time-dependant concentration over 24 simulated hours and heights are scaled for visualization purposes. Interaction 1: FasL stimulation leads to Casp-8 activation through the FAS-FADD complex. Interaction 2: Active Casp-8 will lead to host activated BAX through a truncation of BID (not shown). Interaction 3: Activated BAX (BAX bound to tBID) will cause Cyt-C release from the membrane. Interaction 4: VacA activated BAX will cause Cyt-C release into the membrane. Interaction 5: Cyt-C leads to an activation of Casp-9 through a complex with APAF:ATP (not shown). Interaction 6a, 6b and 9: Activated Casp-9 will form a complex with inactive Casp-3 and subsequently cause Casp-3 activation. Interaction 7a, 7b and 8: Activated Casp-8 will form a complex with inactive Casp-3 and cause a subsequent cleavage and activation of Casp-3. Interaction 10: Active Casp-3 will lead to the physical acts of Apoptosis.

Candidate Homo sapiens genes, from OCR of the figure and alias matching: CASP8, BAX, CASP3, CASP9
